Exchange and demand reactions in an organism that the file does not name
Subsystem of Published model iMA945, a genome-scale metabolic model of an organism that the file does not name. It holds 180 reactions.

Boundary reactions, cytoplasm, leaves the system: aacald; hmfurn; oxam.

Boundary reactions, extracellular, both ways: 12ppd-R; 12ppd-S; 14glucan; 23camp; 23ccmp; 23cgmp; 23cump; 23dappa; 26dap-M; 2pg; 2pglyc; 34dhpac; 3amp; 3cmp; 3gmp; 3hcinnm; 3hpppn; 3pg; 3sala; 3ump; 5dglcn; 6pgc; acgal1p; acgam1p; acmum; acolipa; acser; ag; agm; ala-B; ala-D; ala-L; all-D; anhgm; arab-L; arbtn; arbtn-fe3; arg-L; ascb-L; asn-L; asp-D; asp-L; citr-L; colipa; cpgn; cpgn-un; cu; cyan; cys-D; cys-L; cyst-L; dad-2; damp; dca; dcmp; dgmp; dha; dimp; dump; eca4colipa; enlipa; enter; f6p; fe3dcit; fe3dhbzs; fe3hox; fe3hox-un; fecrm-un; feenter; feoxam; feoxam-un; frulys; fuc-L; g1p; g3pc; g3pe; g3pg; g3pi; g3ps; gal1p; gal-bD; galct-D; galctn-D; galctn-L; gam6p; gdp; glc-D; glcur1p; gln-L; glu-L; glx; glyald; glyc2p; glycogen; glyc-R; glyLasn; glyLgln; glyLglu; glyLmet; gmp; hacolipa; halipa; hdcea; his-L; hom-L; hqn; hxa; idon-L; ile-L; imp; kdo2lipid4; lac-D; lac-L; LalaDgluMdap; LalaDgluMdapDala; Lalagly; LalaLasp; LalaLgln; LalaLglu; LalaLhis; LalaLleu; LalaLthr; leu-L; lipa; lipa_cold; LmetLala; lys-L; lyx-L; mal-D; mal-L; maltpt; maltttr; man1p; manglyc; met-D; met-L; metsox-R-L; metsox-S-L; minohp; mmet; o16a4colipa; o2s; octa; pacald; pep; phe-L; pnto-R; progly; pro-L; psclys.

Boundary reactions, extracellular, both ways: pser-L; r5p; rib-D; sbt-D; ser-D; ser-L; so2; tartr-L; tcynt; thr-L; thrp; trp-L; ttdcea; tungs; tyr-L; tyrp; uacgam; udpacgal; udpg; udpgal; udpglcur; ump; urate; val-L; xmp; xyl-D; xylu-L.